# ITP:D-glucose 6-phosphotransferase
KEGG reaction R00725

[Equation]
ITP + D-Glucose <=> IDP + D-Glucose 6-phosphate

[Compounds]
* D-Glucose (C00031, C6H12O6)
* ITP (C00081, C10H15N4O14P3)
* D-Glucose 6-phosphate (C00092, C6H13O9P)
* IDP (C00104, C10H14N4O11P2)

[Enzymes]
* hexokinase (EC 2.7.1.1)
